Organism: Neurospora crassa (strain ATCC 24698 / 74-OR23-1A / CBS 708.71 / DSM 1257 / FGSC 987)

Sub-pathway: protein N(6)-(lipoyl)lysine from octanoyl-[acyl-carrier-protein]
Step 2 of 2: Lipoyl synthase, mitochondrial, gene NCU00565, UniProt Q7SF84, EC 2.8.1.8
  [[Fe-S] cluster scaffold protein carrying a second [4Fe-4S](2+) cluster] + N(6)-octanoyl-L-lysyl-[protein] + 2 oxidized [2Fe-2S]-[ferredoxin] + 2 S-adenosyl-L-methionine + 4 H(+) = [[Fe-S] cluster scaffold protein] + N(6)-[(R)-dihydrolipoyl]-L-lysyl-[protein] + 4 Fe(3+) + 2 hydrogen sulfide + 2 5'-deoxyadenosine + 2 L-methionine + 2 reduced [2Fe-2S]-[ferredoxin] [RHEA:16585]
  Cofactors: [4Fe-4S] cluster
  Location: Mitochondrion
  Evidence for the pathway: by sequence model

Pathway: protein lipoylation via endogenous pathway (protein modification) in Neurospora crassa (strain ATCC 24698 / 74-OR23-1A / CBS 708.71 / DSM 1257 / FGSC 987).
